Complex: ASCC DNA alkylation repair complex
Organism: Homo sapiens
Complex Portal accession: CPX-6641
Also called: Activation Signal Cointegrator Complex; alpha-ketoglutarate–dependent dioxygenase (ALKBH3)–activating signal cointegrator 1 complex

Plays a role in ALKBH3 (Q96Q83)-mediated demethylation of N-alkyl lesions in DNA. ASCC3 is a DNA helicase that unwinds DNA by translocating on one strand in 3'-to-5' direction, thus potentially providing single-stranded DNA as a substrate for de-alkylation repair by ALKBH3. Recruitment of the ASCC complex requires recognition of Lys-64-linked poly-ubiquitin chains by the CUE (IPR003892) domain of ASCC2 whilst ASCC1 appears to modulate the localization of the complex during alkylation damage.

Gene Ontology: DNA dealkylation involved in DNA repair (GO:0006307); 3'-5' DNA helicase activity (GO:0043138); ATP binding (GO:0005524); DNA repair complex (GO:1990391); nucleus (GO:0005634); DNA replication (GO:0006260)

Components:
1. ASCC3 (Activating signal cointegrator 1 complex subunit 3, UniProt Q8N3C0)
2. ASCC1 (Activating signal cointegrator 1 complex subunit 1, UniProt Q8N9N2)
3. ASCC2 (Activating signal cointegrator 1 complex subunit 2, UniProt Q9H1I8)

Comment: Interaction not observed in ASCC3 knockout cells
EC: 3.6.4.12
Rhea reactions: RHEA:13065
PDB structures: 6yxq
Evidence: physical interaction evidence used in manual assertion (ECO:0000353); intact:EBI-26956987
References: PMID 29997253